slc37a2 (ZFIN:ZDB-GENE-040426-1949)
GO-CAM causal activity model. Organism: Danio rerio.

Annotated activities:
- slc37a2 acts causally upstream of or within phagosome maturation [PMID 30880002]